Operon: Elongation Factor (SMP0001006, PW000990)

Organism: Escherichia coli
Category: Metabolite Pathway / Signaling

Summary
The tRNA-tufB operon in E. coli contains a total of five genes. Four of these encode tRNA molecules, while the final one encodes an elongation factor used in bacterial translation. The operon is regulated in two ways. It can be activated by the DNA-binding protein Fis, which binds upstream of the operon promoter and it increases gene transcription by altering the chromatin structure, making it easier for RNA polymerase to bind. The operon can also be negatively regulated by guanosine 3'-diphosphate 5-'triphosphate (ppgpp), a compound that is produced in E. coli in response to stress. ppgpp binds to the promoter region of the operon and inhibits transcription from occurring. The first four genes, thrU, tyrU, glyT and thrT are all transcribed into tRNA molecules. thrU and thrT are both threonine tRNAs with different anticodons (UGU and GGU), while tyrU is a tyrosine tRNA with the anticodin GUA, and glyT is a glycine tRNA with the anticodin UCC. The fifth gene in the operon, tufB, encodes the elongation factor Tu 2 protein. This protein binds the activated tRNAs in the ribosome, allowing for transcription to take place, and as such it is necessary for cell growth and function.

Reactions
1. tRNA-Thr(GGU) => tRNA-Thr(GGU) (the change is not specified); in Cytosol
2. Elongation factor Tu 2 => Elongation factor Tu 2 (tufB); in Cytosol
3. Elongation factor Tu 2 => ρ-independent terminator; in Cytosol
4. tRNA-Gly(UCC) => tRNA-Gly(UCC) (the change is not specified); in Cytosol
5. tRNA-Tyr(GUA) => tRNA-Tyr(GUA) (the change is not specified); in Cytosol
6. Promoter => tRNA-Thr(UGU); in Cytosol
7. tRNA-Thr(UGU) => tRNA-Thr(UGU) (the change is not specified); in Cytosol

Regulation
Guanosine 3'-diphosphate 5'-triphosphate inhibits (-) Promoter
Fis DNA-binding transcriptional dual regulator activates (+) Promoter

Proteins
DNA-binding protein Fis (fis, P0A6R3); Elongation factor Tu 2 (tufB, P0CE48)

Metabolites
Guanosine 3'-diphosphate 5'-triphosphate

References
PMID 3317280, PMID 2456927, PMID 7011904, PMID 7035813, PMID 8265357, PMID 2835774, PMID 2837762, PMID 1459953